Regulon: CadR-PbrR regulon
Species: Shewanella putrefaciens CN-32
Database: RegPrecise 3
Biological process: Lead resistance; Cadmium resistance
Effector: Lead ion, (Pb2+); Cadmium, ion (Cd2+)
Regulator family: MerR
Regulator locus tag: Sputcn32_0220, Sputcn32_0194, Sputcn32_1973, Sputcn32_0230
Regulog: CadR-PbrR - Shewanellaceae
Regulator type: Transcription factor
Regulation mode: activator
Size: 16 genes in 4 operons
Method: comparative genomics reconstruction; positions are relative to the first gene's start codon

Regulated operons:
- czcD-Sputcn32_1971-czcC-czcB-czcA-Sputcn32_1967-cadA. Site: ACTCTATAGTAACTACAGAGT at -59 (score 6.4). Genes: czcD (Sputcn32_1972): Co/Zn/Cd efflux protein; Sputcn32_1971: hypothetical protein; czcC (Sputcn32_1970): Heavy metal RND efflux outer membrane protein; czcB (Sputcn32_1969): Heavy metal efflux RND transporter, membrane fusion protein; czcA (Sputcn32_1968): Heavy metal efflux RND transmembrane protein; Sputcn32_1967: hypothetical protein; cadA (Sputcn32_1966): Lead, cadmium, zinc and mercury transporting ATPase (EC 3.6.3.3).
- czcD-Sputcn32_0228-czcC-czcB-czcA. Site: ACTCTATAGTAACTACAGAGT at -59 (score 6.4). Genes: czcD (Sputcn32_0229): Co/Zn/Cd efflux protein; Sputcn32_0228: hypothetical protein; czcC (Sputcn32_0227): Heavy metal RND efflux outer membrane protein; czcB (Sputcn32_0226): Heavy metal efflux RND transporter, membrane fusion protein; czcA (Sputcn32_0225): Heavy metal efflux RND transmembrane protein.
- czcD2-lspA. Site: ACCTTATAGTGACTTTATAGT at -61 (score 5.6). Genes: czcD2 (Sputcn32_0195): Co/Zn/Cd efflux protein; lspA (Sputcn32_0196): Lipoprotein signal peptidase (EC 3.4.23.36).
- czcD2-lspA. Site: ACCTTATAGTGACTTTATAGT at -61 (score 5.6). Genes: czcD2 (Sputcn32_0221): Co/Zn/Cd efflux protein; lspA (Sputcn32_0222): Lipoprotein signal peptidase (EC 3.4.23.36).
